Automatic matches of the figure's words to Homo sapiens gene names (unchecked): MAP2K2, SNAI1, NLRP1, MAP2K1

Caption: Schematic representation of the proposed mechanism for radiation-induced EMT in alveolar type II epithelial cells. Radiation-induced generation of ROS leads to activation of the MEK/ERK signaling pathway. Activated ERK1/2 causes the inactivation of GSK3ß by phosphorylation of the serine 9 active site, which leads to the disassociation of Snail from GSK3ß. Snail then translocates to the nucleus where it functions as a repressor of E-cadherin and initiate EMT in AE2 cells.
Paper: ERK/GSK3ß/Snail signaling mediates radiation-induced alveolar epithelial-to-mesenchymal transition. Devipriya Nagarajan, et al. Free Radic Biol Med. ;52(6):983-992. PMC3288246, F8
Pathway figure: Schematic representation of the proposed mechanism for radiation-induced EMT in alveolar type II epithelial cells
